Pathway figure: Molecular Therapy for Degenerative Disc Disease: Clues from Secretome Analysis of the Notochordal Cell-Rich Nucleus Pulposus
Paper: Molecular Therapy for Degenerative Disc Disease: Clues from Secretome Analysis of the Notochordal Cell-Rich Nucleus Pulposus. Ajay Matta, et al. Sci Rep. 2017;7:45623. PMC5372366, Figure 4
Automatic matches of the figure's words to Homo sapiens gene names (unchecked): TGFBI, PSAP, SPARC

Caption: IPA was performed using 94 ECM proteins identified in our secretome analysis to determine the significant protein networks. Hierarchical model showing TGFβ1 as a major hub protein, interacting with or regulating expression of several other proteins in the network. Bold arrows show direct regulation, bold lines show direct interactions while dotted lines represent indirect interactions among proteins shown in the network.
